Reaction catalysed:
- D-arabinose 5-phosphate + phosphoenolpyruvate + H2O = 3-deoxy-alpha-D-manno-2-octulosonate-8-phosphate + phosphate
Rhea reactions: D-arabinose 5-phosphate + phosphoenolpyruvate + H2O = 3-deoxy-alpha-D-manno-2-octulosonate-8-phosphate + phosphate (RHEA:14053)
Pathways recorded on its proteins:
- Carbohydrate biosynthesis; 3-deoxy-D-manno-octulosonate biosynthesis; 3-deoxy-D-manno-octulosonate from D-ribulose 5-phosphate (320)
- Bacterial outer membrane biogenesis; lipopolysaccharide biosynthesis (318)

Swiss-Prot proteins (323 in 320 organisms):
- Acaryochloris marina (strain MBIC 11017): kdsA (B0BZZ8)
- Acidithiobacillus ferrooxidans (strain ATCC 23270 / DSM 14882 / CIP 104768 / NCIMB 8455) (Ferrobacillus ferrooxidans (strain ATCC 23270)): kdsA (B7J6R3)
- Acidithiobacillus ferrooxidans (strain ATCC 53993 / BNL-5-31) (Leptospirillum ferrooxidans (ATCC 53993)): kdsA (B5EPM6)
- Acidovorax ebreus (strain TPSY) (Diaphorobacter sp. (strain TPSY)): kdsA (B9MEQ6)
- Acidovorax sp. (strain JS42): kdsA (A1W4R2)
- Acinetobacter baumannii (strain AB307-0294): kdsA (B7H226)
- Acinetobacter baumannii (strain ACICU): kdsA (B2I2A6)
- Acinetobacter baumannii (strain ATCC 17978 / DSM 105126 / CIP 53.77 / LMG 1025 / NCDC KC755 / 5377): kdsA (A3M5Y2)
- Acinetobacter baumannii (strain AYE): kdsA (B0V676)
- Acinetobacter baumannii (strain SDF): kdsA (B0VQI5)
- Acinetobacter baylyi (strain ATCC 33305 / BD413 / ADP1): kdsA (Q6FAT8)
- Actinobacillus pleuropneumoniae (Haemophilus pleuropneumoniae): kdsA (O68662)
- Actinobacillus pleuropneumoniae serotype 3 (strain JL03): kdsA (B0BU69)
- Actinobacillus pleuropneumoniae serotype 7 (strain AP76): kdsA (B3GZI6)
- Actinobacillus succinogenes (strain ATCC 55618 / DSM 22257 / CCUG 43843 / 130Z): kdsA (A6VP95)
- Agrobacterium fabrum (strain C58 / ATCC 33970) (Agrobacterium tumefaciens (strain C58)): kdsA (Q8UFH3)
- Albidiferax ferrireducens (strain ATCC BAA-621 / DSM 15236 / T118) (Rhodoferax ferrireducens): kdsA (Q21V38)
- Aliivibrio fischeri (strain ATCC 700601 / ES114) (Vibrio fischeri): kdsA (Q5E6S9)
- Aliivibrio fischeri (strain MJ11) (Vibrio fischeri): kdsA (B5FBX4)
- Aliivibrio salmonicida (strain LFI1238) (Vibrio salmonicida (strain LFI1238)): kdsA (B6EHH9)
- Alkalilimnicola ehrlichii (strain ATCC BAA-1101 / DSM 17681 / MLHE-1): kdsA (Q0A7K3)
- Aquifex aeolicus (strain VF5): kdsA (O66496)
- Arabidopsis thaliana (Mouse-ear cress): KDSA1 (Q9AV97), KDSA2 (Q6NQL4)
- Aromatoleum aromaticum (strain DSM 19018 / LMG 30748 / EbN1) (Azoarcus sp. (strain EbN1)): kdsA (Q5NZ70)
- Azoarcus olearius: kdsA (A1K7F7)
- Azotobacter vinelandii (strain DJ / ATCC BAA-1303): kdsA (C1DSS7)
- Bartonella bacilliformis (strain ATCC 35685 / KC583 / Herrer 020/F12,63): kdsA (A1US93)
- Bartonella henselae (strain ATCC 49882 / DSM 28221 / CCUG 30454 / Houston 1) (Rochalimaea henselae): kdsA (Q6G409)
- Bartonella quintana (strain Toulouse) (Rochalimaea quintana): kdsA (Q6G026)
- Bartonella tribocorum (strain DSM 28219 / CCUG 45778 / CIP 105476 / IBS 506): kdsA (A9IS46)
- Bdellovibrio bacteriovorus (strain ATCC 15356 / DSM 50701 / NCIMB 9529 / HD100): kdsA (P61653)
- Bordetella avium (strain 197N): kdsA (Q2KVK9)
- Bordetella bronchiseptica (strain ATCC BAA-588 / NCTC 13252 / RB50) (Alcaligenes bronchisepticus): kdsA (Q7WD73)
- Bordetella parapertussis (strain 12822 / ATCC BAA-587 / NCTC 13253): kdsA (Q7W5N7)
- Bordetella pertussis (strain Tohama I / ATCC BAA-589 / NCTC 13251): kdsA (Q7VW77)
- Bordetella petrii (strain ATCC BAA-461 / DSM 12804 / CCUG 43448 / CIP 107267 / Se-1111R): kdsA (A9IIP6)
- Bradyrhizobium diazoefficiens (strain JCM 10833 / BCRC 13528 / IAM 13628 / NBRC 14792 / USDA 110): kdsA (Q89KV0)
- Bradyrhizobium sp. (strain BTAi1 / ATCC BAA-1182): kdsA (A5EK16)
- Bradyrhizobium sp. (strain ORS 278): kdsA (A4YVC7)
- Brucella abortus (strain 2308): kdsA (Q2YPU9)
- Brucella abortus (strain S19): kdsA (B2S5Y4)
- Brucella abortus biovar 1 (strain 9-941): kdsA (Q57D06)
- Brucella anthropi (strain ATCC 49188 / DSM 6882 / CCUG 24695 / JCM 21032 / LMG 3331 / NBRC 15819 / NCTC 12168 / Alc 37) (Ochrobactrum anthropi): kdsA (A6X0L7)
- Brucella canis (strain ATCC 23365 / NCTC 10854 / RM-666): kdsA (A9M5E6)
- Brucella melitensis biotype 1 (strain ATCC 23456 / CCUG 17765 / NCTC 10094 / 16M): kdsA (Q8YHF1)
- Brucella melitensis biotype 2 (strain ATCC 23457): kdsA (C0RJA4)
- Brucella ovis (strain ATCC 25840 / 63/290 / NCTC 10512): kdsA (A5VQQ8)
- Brucella suis (strain ATCC 23445 / NCTC 10510): kdsA (B0CGT3)
- Brucella suis biovar 1 (strain 1330): kdsA (Q8G0G2)
- Burkholderia cenocepacia (strain ATCC BAA-245 / DSM 16553 / LMG 16656 / NCTC 13227 / J2315 / CF5610) (Burkholderia cepacia (strain J2315)): kdsA (B4EDA2)
- Burkholderia cenocepacia (strain HI2424): kdsA (A0K8N2)
- Burkholderia mallei (strain ATCC 23344): kdsA (Q62J09)
- Burkholderia mallei (strain NCTC 10229): kdsA (A2SAU6)
- Burkholderia mallei (strain NCTC 10247): kdsA (A3ML78)
- Burkholderia mallei (strain SAVP1): kdsA (A1V5K3)
- Burkholderia multivorans (strain ATCC 17616 / 249): kdsA (A9AGW1)
- Burkholderia orbicola (strain AU 1054): kdsA (Q1BHS1)
- Burkholderia orbicola (strain MC0-3): kdsA (B1JUY7)
- Burkholderia pseudomallei (strain K96243): kdsA1 (Q63SP9), kdsA2 (Q63RA1)
- Burkholderia vietnamiensis (strain G4 / LMG 22486) (Burkholderia cepacia (strain R1808)): kdsA (A4JFY6)
- Campylobacter jejuni (strain RM1221): kdsA (Q5HW83)
- Campylobacter jejuni subsp. doylei (strain ATCC BAA-1458 / RM4099 / 269.97): kdsA (A7H4Z3)
- Campylobacter jejuni subsp. jejuni serotype O:2 (strain ATCC 700819 / NCTC 11168): kdsA (Q9PIB8)
- Campylobacter jejuni subsp. jejuni serotype O:23/36 (strain 81-176): kdsA (A1VYA4)
- Campylobacter jejuni subsp. jejuni serotype O:6 (strain 81116 / NCTC 11828): kdsA (A8FKH1)
- Caulobacter vibrioides (strain ATCC 19089 / CIP 103742 / CB 15) (Caulobacter crescentus): kdsA (Q9A8C5)
- Caulobacter vibrioides (strain NA1000 / CB15N) (Caulobacter crescentus): kdsA (B8H5A9)
- Chelativorans sp. (strain BNC1): kdsA (Q11HU7)
- Chlamydia abortus (strain DSM 27085 / S26/3) (Chlamydophila abortus): kdsA (Q5L789)
- Chlamydia caviae (strain ATCC VR-813 / DSM 19441 / 03DC25 / GPIC) (Chlamydophila caviae): kdsA (Q824W7)
- Chlamydia felis (strain Fe/C-56) (Chlamydophila felis): kdsA (Q252N1)
- Chlamydia muridarum (strain MoPn / Nigg): kdsA (Q9PLS0)
- Chlamydia pneumoniae (Chlamydophila pneumoniae): kdsA (Q9Z7I4)
- Chlamydia trachomatis serovar A (strain ATCC VR-571B / DSM 19440 / HAR-13): kdsA (Q3KL39)
- Chlamydia trachomatis serovar D (strain ATCC VR-885 / DSM 19411 / UW-3/Cx): kdsA (P0CD74)
- Chlamydia trachomatis serovar L2 (strain ATCC VR-902B / DSM 19102 / 434/Bu): kdsA (B0B8N1)
- Chlamydia trachomatis serovar L2b (strain UCH-1/proctitis): kdsA (B0BAB0)
- Chlamydophila psittaci (strain ATCC VR-125 / 6BC) (Chlamydia psittaci): kdsA (Q46225)
- Chromobacterium violaceum (strain ATCC 12472 / DSM 30191 / JCM 1249 / CCUG 213 / NBRC 12614 / NCIMB 9131 / NCTC 9757 / MK): kdsA (Q7NUF2)
- Citrifermentans bemidjiense (strain ATCC BAA-1014 / DSM 16622 / JCM 12645 / Bem) (Geobacter bemidjiensis): kdsA (B5E8N4)
- Citrobacter koseri (strain ATCC BAA-895 / CDC 4225-83 / SGSC4696): kdsA (A8AG06)
- Colwellia psychrerythraea (strain 34H / ATCC BAA-681) (Vibrio psychroerythus): kdsA (Q47Y99)
- Coxiella burnetii (strain CbuG_Q212) (Coxiella burnetii (strain Q212)): kdsA (B6J3X3)
- Coxiella burnetii (strain CbuK_Q154) (Coxiella burnetii (strain Q154)): kdsA (B6J4X2)
- Coxiella burnetii (strain Dugway 5J108-111): kdsA (A9KDH6)
- Coxiella burnetii (strain RSA 493 / Nine Mile phase I): kdsA (Q83B43)
- Cronobacter sakazakii (strain ATCC BAA-894) (Enterobacter sakazakii): kdsA (A7MKA7)
- Cupriavidus necator (strain ATCC 17699 / DSM 428 / KCTC 22496 / NCIMB 10442 / H16 / Stanier 337) (Ralstonia eutropha): kdsA (Q0KCE4)
- Cupriavidus pinatubonensis (strain JMP 134 / LMG 1197) (Cupriavidus necator (strain JMP 134)): kdsA (Q473G6)
- Cupriavidus taiwanensis (strain DSM 17343 / BCRC 17206 / CCUG 44338 / CIP 107171 / LMG 19424 / R1) (Ralstonia taiwanensis (strain LMG 19424)): kdsA (B3R497)
- Cyanothece sp. (strain PCC 7425 / ATCC 29141): kdsA (B8HXG7)
- Dechloromonas aromatica (strain RCB): kdsA (Q47DI0)
- Delftia acidovorans (strain DSM 14801 / SPH-1): kdsA (A9BN40)
- Desulfatibacillum aliphaticivorans: kdsA (B8F9X0)
- Desulfosudis oleivorans (strain DSM 6200 / JCM 39069 / Hxd3) (Desulfococcus oleovorans): kdsA (A8ZU09)
- Desulfotalea psychrophila (strain LSv54 / DSM 12343): kdsA (Q6AQ79)
- Dichelobacter nodosus (strain VCS1703A): kdsA (A5EW23)
- Ectopseudomonas mendocina (strain ymp) (Pseudomonas mendocina): kdsA (A4XWS2)
- Edwardsiella ictaluri (strain 93-146): kdsA (C5B817)
- Enterobacter sp. (strain 638): kdsA (A4WBC2)
- Erwinia tasmaniensis (strain DSM 17950 / CFBP 7177 / CIP 109463 / NCPPB 4357 / Et1/99): kdsA (B2VEI7)
- Escherichia coli (strain 55989 / EAEC): kdsA (B7LGX6)
- Escherichia coli (strain ATCC 8739 / DSM 1576 / NBRC 3972 / NCIMB 8545 / WDCM 00012 / Crooks): kdsA (B1ITN8)
- Escherichia coli (strain K12 / DH10B): kdsA (B1XAQ6)
- Escherichia coli (strain K12 / MC4100 / BW2952): kdsA (C4ZTQ6)
- Escherichia coli (strain K12): kdsA (P0A715)
- Escherichia coli (strain SE11): kdsA (B6I9T0)
- Escherichia coli (strain SMS-3-5 / SECEC): kdsA (B1LH85)
- Escherichia coli (strain UTI89 / UPEC): kdsA (Q1RCM3)
- Escherichia coli O127:H6 (strain E2348/69 / EPEC): kdsA (B7UQA3)
- Escherichia coli O139:H28 (strain E24377A / ETEC): kdsA (A7ZKY9)
- Escherichia coli O157:H7: kdsA (Q8XDE7)
- Escherichia coli O157:H7 (strain EC4115 / EHEC): kdsA (B5YXN3)
- Escherichia coli O17:K52:H18 (strain UMN026 / ExPEC): kdsA (B7N426)
- Escherichia coli O1:K1 / APEC: kdsA (A1AAE2)
- Escherichia coli O45:K1 (strain S88 / ExPEC): kdsA (B7MKB7)
- Escherichia coli O6:H1 (strain CFT073 / ATCC 700928 / UPEC): kdsA (Q8FHZ8)
- Escherichia coli O6:K15:H31 (strain 536 / UPEC): kdsA (Q0TIF5)
- Escherichia coli O7:K1 (strain IAI39 / ExPEC): kdsA (B7NUY1)
- Escherichia coli O8 (strain IAI1): kdsA (B7LXX2)
- Escherichia coli O81 (strain ED1a): kdsA (B7MTZ9)
- Escherichia coli O9:H4 (strain HS): kdsA (A7ZZF1)
- Escherichia fergusonii (strain ATCC 35469 / DSM 13698 / CCUG 18766 / IAM 14443 / JCM 21226 / LMG 7866 / NBRC 102419 / NCTC 12128 / CDC 0568-73): kdsA (B7LSH5)
- Francisella philomiragia subsp. philomiragia (strain ATCC 25017 / CCUG 19701 / FSC 153 / O#319-036): kdsA (B0TZ07)
- Francisella tularensis subsp. holarctica (strain LVS): kdsA (Q2A271)
- Francisella tularensis subsp. mediasiatica (strain FSC147): kdsA (B2SDK5)
- Francisella tularensis subsp. novicida (strain ATCC 15482 / CCUG 33449 / U112): kdsA (A0Q5J1)
- Fusobacterium nucleatum subsp. nucleatum (strain ATCC 25586 / DSM 15643 / BCRC 10681 / CIP 101130 / JCM 8532 / KCTC 2640 / LMG 13131 / VPI 4355): kdsA (Q8RE91)
- Geobacter metallireducens (strain ATCC 53774 / DSM 7210 / GS-15): kdsA (Q39W61)
- Geobacter sp. (strain M21): kdsA (C6E0M6)
- Geobacter sulfurreducens (strain ATCC 51573 / DSM 12127 / PCA): kdsA (P61655)
- Geotalea daltonii (strain DSM 22248 / JCM 15807 / FRC-32) (Geobacter daltonii): kdsA (B9M9Q6)
- Geotalea uraniireducens (strain Rf4) (Geobacter uraniireducens): kdsA (A5G5T2)
- Glaesserella parasuis serovar 5 (strain SH0165) (Haemophilus parasuis): kdsA (B8F521)
- Granulibacter bethesdensis (strain ATCC BAA-1260 / CGDNIH1): kdsA (Q0BTX5)
- Haemophilus ducreyi (strain 35000HP / ATCC 700724): kdsA (Q7VMV6)
- Haemophilus influenzae (strain 86-028NP): kdsA (Q4QKR7)
- Haemophilus influenzae (strain ATCC 51907 / DSM 11121 / KW20 / Rd): kdsA (P45251)
- Haemophilus influenzae (strain PittEE): kdsA (A5UCE8)
- Haemophilus influenzae (strain PittGG): kdsA (A5UEF6)
- Hahella chejuensis (strain KCTC 2396): kdsA (Q2SKX1)
- Helicobacter acinonychis (strain Sheeba): kdsA (Q17Z24)
- Helicobacter hepaticus (strain ATCC 51449 / 3B1): kdsA (Q7VK53)
- Helicobacter pylori (strain ATCC 700392 / 26695) (Campylobacter pylori): kdsA (P56060)
- Helicobacter pylori (strain HPAG1): kdsA (Q1CVF2)
- Helicobacter pylori (strain J99 / ATCC 700824) (Campylobacter pylori J99): kdsA (Q9ZN55)
- Helicobacter pylori (strain P12): kdsA (B6JPA2)
- Helicobacter pylori (strain Shi470): kdsA (B2UW07)
- Histophilus somni (strain 129Pt) (Haemophilus somnus): kdsA (Q0I3B9)
- Histophilus somni (strain 2336) (Haemophilus somnus): kdsA (B0UUE2)
- Hydrogenovibrio crunogenus (strain DSM 25203 / XCL-2) (Thiomicrospira crunogena): kdsA (Q31G67)
- Janthinobacterium sp. (strain Marseille) (Minibacterium massiliensis): kdsA (A6SVC5)
- Klebsiella pneumoniae subsp. pneumoniae (strain ATCC 700721 / MGH 78578): kdsA (A6TAN5)
- Klebsiella variicola (strain 342) (Klebsiella pneumoniae): kdsA (B5XW55)
- Koribacter versatilis (strain Ellin345): kdsA (Q1IKD0)
- Laribacter hongkongensis (strain HLHK9): kdsA (C1DCC2)
- Legionella pneumophila (strain Corby): kdsA (A5IB80)
- Legionella pneumophila (strain Lens): kdsA (Q5WXA7)
- Legionella pneumophila (strain Paris): kdsA (Q5X5Y5)
- Legionella pneumophila subsp. pneumophila (strain Philadelphia 1 / ATCC 33152 / DSM 7513): kdsA (Q5ZWA3)
- Leptospira interrogans serogroup Icterohaemorrhagiae serovar Lai (strain 56601): kdsA (Q8F3J4)
- Leptospira interrogans serogroup Icterohaemorrhagiae serovar copenhageni (strain Fiocruz L1-130): kdsA (P61656)
- Leptothrix cholodnii (strain ATCC 51168 / LMG 8142 / SP-6) (Leptothrix discophora (strain SP-6)): kdsA (B1Y4K5)
- Magnetococcus marinus (strain ATCC BAA-1437 / JCM 17883 / MC-1): kdsA (A0L7X4)
- Mannheimia haemolytica (Pasteurella haemolytica): kdsA (P95514)
- Mannheimia succiniciproducens (strain KCTC 0769BP / MBEL55E): kdsA (Q65TB4)
- Marinobacter nauticus (strain ATCC 700491 / DSM 11845 / VT8) (Marinobacter aquaeolei): kdsA (A1TZ47)
- Mesorhizobium japonicum (strain LMG 29417 / CECT 9101 / MAFF 303099) (Mesorhizobium loti (strain MAFF 303099)): kdsA (Q98MZ6)
- Methylibium petroleiphilum (strain ATCC BAA-1232 / LMG 22953 / PM1): kdsA (A2SJR1)
- Methylobacillus flagellatus (strain ATCC 51484 / DSM 6875 / VKM B-1610 / KT): kdsA (Q1H010)
- Methylobacterium radiotolerans (strain ATCC 27329 / DSM 1819 / JCM 2831 / NBRC 15690 / NCIMB 10815 / 0-1): kdsA (B1LZU2)
- Methylococcus capsulatus (strain ATCC 33009 / NCIMB 11132 / Bath): kdsA (Q604M5)
- Neisseria gonorrhoeae (strain ATCC 700825 / FA 1090): kdsA (Q5F8Z0)
- Neisseria gonorrhoeae (strain NCCP11945): kdsA (B4RMD6)
- Neisseria meningitidis serogroup A / serotype 4A (strain DSM 15465 / Z2491): kdsA (Q9JU48)
- Neisseria meningitidis serogroup B (strain ATCC BAA-335 / MC58): kdsA (Q9JZ55)
- Neisseria meningitidis serogroup C (strain 053442): kdsA (A9LZL2)
- Neisseria meningitidis serogroup C / serotype 2a (strain ATCC 700532 / DSM 15464 / FAM18): kdsA (A1KUB4)
- Nitratidesulfovibrio vulgaris (strain ATCC 29579 / DSM 644 / CCUG 34227 / NCIMB 8303 / VKM B-1760 / Hildenborough) (Desulfovibrio vulgaris): kdsA (P61654)
- Nitratidesulfovibrio vulgaris (strain DP4) (Desulfovibrio vulgaris): kdsA (A1VDL1)
- Nitrobacter hamburgensis (strain DSM 10229 / NCIMB 13809 / X14): kdsA (Q1QMJ3)
- Nitrobacter winogradskyi (strain ATCC 25391 / DSM 10237 / CIP 104748 / NCIMB 11846 / Nb-255): kdsA (Q3SRK0)
- Nitrosococcus oceani (strain ATCC 19707 / BCRC 17464 / JCM 30415 / NCIMB 11848 / C-107): kdsA (Q3JCT2)
- Paraburkholderia phymatum (strain DSM 17167 / CIP 108236 / LMG 21445 / STM815) (Burkholderia phymatum): kdsA (B2JIX1)
- Paraburkholderia xenovorans (strain LB400): kdsA (Q13X06)
- Paracidovorax citrulli (strain AAC00-1) (Acidovorax citrulli): kdsA (A1TLS9)
- Parasynechococcus marenigrum (strain WH8102): kdsA (Q7U9S3)
- Pasteurella multocida (strain Pm70): kdsA (P57853)
- Pectobacterium atrosepticum (strain SCRI 1043 / ATCC BAA-672) (Erwinia carotovora subsp. atroseptica): kdsA (Q6D547)
- Pectobacterium carotovorum subsp. carotovorum (strain PC1): kdsA (C6DHX7)
- Pelobacter propionicus (strain DSM 2379 / NBRC 103807 / OttBd1): kdsA (A1APG0)
- Photobacterium profundum (strain SS9): kdsA (Q6LNB8)
- Photorhabdus laumondii subsp. laumondii (strain DSM 15139 / CIP 105565 / TT01) (Photorhabdus luminescens subsp. laumondii): kdsA (Q7N583)
- Pisum sativum (Garden pea) (Lathyrus oleraceus): KDSA (O50044)
- Polaromonas naphthalenivorans (strain CJ2): kdsA (A1VLH2)
- Polaromonas sp. (strain JS666 / ATCC BAA-500): kdsA (Q128E6)
- Prochlorococcus marinus (strain MIT 9313): kdsA (Q7V4M4)
- Proteus mirabilis (strain HI4320): kdsA (B4EVS0)
- Protochlamydia amoebophila (strain UWE25): kdsA (Q6MEB3)
- Pseudoalteromonas translucida (strain TAC 125): kdsA (Q3IK90)
- Pseudomonas aeruginosa (strain ATCC 15692 / DSM 22644 / CIP 104116 / JCM 14847 / LMG 12228 / 1C / PRS 101 / PAO1): kdsA (Q9ZFK4)
- Pseudomonas aeruginosa (strain UCBPP-PA14): kdsA (Q02RA8)
- Pseudomonas entomophila (strain DSM 28517 / CCUG 61470 / CECT 7985 / L48): kdsA (Q1I645)
- Pseudomonas fluorescens (strain ATCC BAA-477 / NRRL B-23932 / Pf-5): kdsA (Q4KHF7)
- Pseudomonas fluorescens (strain Pf0-1): kdsA (Q3KH93)
- Pseudomonas fluorescens (strain SBW25): kdsA (C3K6H5)
- Pseudomonas paraeruginosa (strain DSM 24068 / PA7) (Pseudomonas aeruginosa (strain PA7)): kdsA (A6V1F2)
- Pseudomonas putida (strain ATCC 47054 / DSM 6125 / CFBP 8728 / NCIMB 11950 / KT2440): kdsA1 (Q88MG0), kdsA2 (Q88LX0)
- Pseudomonas putida (strain GB-1): kdsA (B0KSB8)
- Pseudomonas putida (strain W619): kdsA (B1J5Q5)
- Pseudomonas savastanoi pv. phaseolicola (strain 1448A / Race 6) (Pseudomonas syringae pv. phaseolicola (strain 1448A / Race 6)): kdsA (Q48F78)
- Pseudomonas syringae pv. syringae (strain B728a): kdsA (Q4ZWQ9)
- Pseudomonas syringae pv. tomato (strain ATCC BAA-871 / DC3000): kdsA (Q886M4)
- Psychromonas ingrahamii (strain DSM 17664 / CCUG 51855 / 37): kdsA (A1SV93)
- Ralstonia nicotianae (strain ATCC BAA-1114 / GMI1000) (Ralstonia solanacearum): kdsA (Q8Y0B7)
- Ralstonia pickettii (strain 12J): kdsA (B2U9C1)
- Rhizobium meliloti (strain 1021) (Ensifer meliloti) (Sinorhizobium meliloti): kdsA (Q92Q99)
- Rhodopirellula baltica (strain DSM 10527 / NCIMB 13988 / SH1): kdsA (Q7UQ25)
- Rhodopseudomonas palustris (strain ATCC BAA-98 / CGA009): kdsA (P61657)
- Rhodopseudomonas palustris (strain BisB5): kdsA (Q136E1)
- Rhodopseudomonas palustris (strain HaA2): kdsA (Q2IWC4)
- Rhodopseudomonas palustris (strain TIE-1): kdsA (B3Q6L6)
- Rickettsia africae (strain ESF-5): kdsA (C3PMA0)
- Rickettsia akari (strain Hartford): kdsA (A8GM05)
- Rickettsia bellii (strain OSU 85-389): kdsA (A8GUR8)
- Rickettsia bellii (strain RML369-C): kdsA (Q1RGT8)
- Rickettsia canadensis (strain McKiel): kdsA (A8EXC8)
- Rickettsia conorii (strain ATCC VR-613 / Malish 7): kdsA (Q92JH7)
- Rickettsia felis (strain ATCC VR-1525 / URRWXCal2) (Rickettsia azadi): kdsA (Q4UN94)
- Rickettsia peacockii (strain Rustic): kdsA (C4K181)
- Rickettsia prowazekii (strain Madrid E): kdsA (Q9ZE84)
- Rickettsia rickettsii (strain Iowa): kdsA (B0BW09)
- Rickettsia rickettsii (strain Sheila Smith): kdsA (A8GQM3)
- Rickettsia typhi (strain ATCC VR-144 / Wilmington): kdsA (Q68XT6)
- Salmonella agona (strain SL483): kdsA (B5F4I0)
- Salmonella arizonae (strain ATCC BAA-731 / CDC346-86 / RSK2980): kdsA (A9MPA5)
- Salmonella choleraesuis (strain SC-B67): kdsA (Q57NN9)
- Salmonella dublin (strain CT_02021853): kdsA (B5FU23)
- Salmonella enteritidis PT4 (strain P125109): kdsA (B5R3K3)
- Salmonella gallinarum (strain 287/91 / NCTC 13346): kdsA (B5R6I4)
- Salmonella heidelberg (strain SL476): kdsA (B4TKA0)
- Salmonella newport (strain SL254): kdsA (B4SUF8)
- Salmonella paratyphi A (strain AKU_12601): kdsA (B5BI79)
- Salmonella paratyphi A (strain ATCC 9150 / SARB42): kdsA (Q5PNK8)
- Salmonella paratyphi B (strain ATCC BAA-1250 / SPB7): kdsA (A9MW08)
- Salmonella paratyphi C (strain RKS4594): kdsA (C0Q363)
- Salmonella schwarzengrund (strain CVM19633): kdsA (B4TXT8)
- Salmonella typhi: kdsA (P65216)
- Salmonella typhimurium (strain LT2 / SGSC1412 / ATCC 700720): kdsA (P65215)
- Serratia proteamaculans (strain 568): kdsA (A8GDA7)
- Shewanella amazonensis (strain ATCC BAA-1098 / SB2B): kdsA (A1S8Q7)
- Shewanella baltica (strain OS155 / ATCC BAA-1091): kdsA (A3D0G8)
- Shewanella baltica (strain OS185): kdsA (A6WSE4)
- Shewanella baltica (strain OS195): kdsA (A9L2C8)
- Shewanella baltica (strain OS223): kdsA (B8E809)
- Shewanella denitrificans (strain OS217 / ATCC BAA-1090 / DSM 15013): kdsA (Q12QR3)
- Shewanella frigidimarina (strain NCIMB 400): kdsA (Q087H9)
- Shewanella halifaxensis (strain HAW-EB4): kdsA (B0TR22)
- Shewanella loihica (strain ATCC BAA-1088 / PV-4): kdsA (A3QH22)
- Shewanella oneidensis (strain ATCC 700550 / JCM 31522 / CIP 106686 / LMG 19005 / NCIMB 14063 / MR-1): kdsA (Q8EAR9)
- Shewanella pealeana (strain ATCC 700345 / ANG-SQ1): kdsA (A8H7A0)
- Shewanella piezotolerans (strain WP3 / JCM 13877): kdsA (B8CKA0)
- Shewanella putrefaciens (strain CN-32 / ATCC BAA-453): kdsA (A4Y3K6)
- Shewanella sediminis (strain HAW-EB3): kdsA (A8FYY1)
- Shewanella sp. (strain ANA-3): kdsA (A0KT94)
- Shewanella sp. (strain MR-4): kdsA (Q0HFD4)
- Shewanella sp. (strain MR-7): kdsA (Q0HYK2)
- Shewanella sp. (strain W3-18-1): kdsA (A1RND3)
- Shewanella woodyi (strain ATCC 51908 / MS32): kdsA (B1KDA1)
- Shigella boydii serotype 18 (strain CDC 3083-94 / BS512): kdsA (B2TZW3)
- Shigella boydii serotype 4 (strain Sb227): kdsA (Q31ZQ8)
- Shigella dysenteriae serotype 1 (strain Sd197): kdsA (Q32GZ2)
- Shigella flexneri: kdsA (P0A716)
- Shigella flexneri serotype 5b (strain 8401): kdsA (Q0T5I0)
- Shigella sonnei (strain Ss046): kdsA (Q3Z0T2)
- Sodalis glossinidius (strain morsitans): kdsA (Q2NRS7)
- Stenotrophomonas maltophilia (strain K279a): kdsA (B2FK85)
- Stenotrophomonas maltophilia (strain R551-3): kdsA (B4SR83)
- Stutzerimonas stutzeri (strain A1501) (Pseudomonas stutzeri): kdsA (A4VJU0)
- Synechococcus elongatus (strain ATCC 33912 / PCC 7942 / FACHB-805) (Anacystis nidulans R2): kdsA (Q31KV0)
- Synechococcus sp. (strain ATCC 27144 / PCC 6301 / SAUG 1402/1) (Anacystis nidulans): kdsA (Q5N119)
- Synechococcus sp. (strain WH7803): kdsA (A5GI92)
- Syntrophobacter fumaroxidans (strain DSM 10017 / MPOB): kdsA (A0LK05)
- Syntrophotalea carbinolica (strain DSM 2380 / NBRC 103641 / GraBd1) (Pelobacter carbinolicus): kdsA (Q3A372)
- Thioalkalivibrio sulfidiphilus (strain HL-EbGR7): kdsA (B8GQ74)
- Thiobacillus denitrificans (strain ATCC 25259 / T1): kdsA (Q3SL44)
- Trichlorobacter lovleyi (strain ATCC BAA-1151 / DSM 17278 / SZ) (Geobacter lovleyi): kdsA (B3E467)
- Variovorax paradoxus (strain S110): kdsA (C5CSV4)
- Verminephrobacter eiseniae (strain EF01-2): kdsA (A1WL88)
- Vesicomyosocius okutanii subsp. Calyptogena okutanii (strain HA): kdsA (A5CW13)
- Vibrio atlanticus (strain LGP32) (Vibrio splendidus (strain Mel32)): kdsA (B7VKH7)
- Vibrio campbellii (strain ATCC BAA-1116): kdsA (A7MY69)
- Vibrio cholerae serotype O1 (strain ATCC 39315 / El Tor Inaba N16961): kdsA (Q9KQ29)
- Vibrio cholerae serotype O1 (strain ATCC 39541 / Classical Ogawa 395 / O395): kdsA (A5F692)
- Vibrio cholerae serotype O1 (strain M66-2): kdsA (C3LPI0)
- Vibrio parahaemolyticus serotype O3:K6 (strain RIMD 2210633): kdsA (Q87RN0)
- Vibrio vulnificus (strain CMCP6): kdsA (Q8DFG3)
- Vibrio vulnificus (strain YJ016): kdsA (Q7MMY2)
- Wolinella succinogenes (strain ATCC 29543 / DSM 1740 / CCUG 13145 / JCM 31913 / LMG 7466 / NCTC 11488 / FDC 602W) (Vibrio succinogenes): kdsA (Q7MAF1)
- Xanthomonas campestris pv. campestris (strain 8004): kdsA (Q4UTP0)
- Xanthomonas campestris pv. campestris (strain ATCC 33913 / DSM 3586 / NCPPB 528 / LMG 568 / P 25): kdsA (Q8P9Z5)
- Xanthomonas campestris pv. campestris (strain B100): kdsA (B0RUK2)
- Xanthomonas citri pv. citri (strain 306): kdsA (Q8PLS2)
- Xanthomonas euvesicatoria pv. vesicatoria (strain 85-10) (Xanthomonas campestris pv. vesicatoria): kdsA (Q3BUT2)
- Xanthomonas oryzae pv. oryzae (strain MAFF 311018): kdsA (Q2P1K6)
- Xanthomonas oryzae pv. oryzae (strain PXO99A): kdsA (B2SUA4)
- Xylella fastidiosa (strain 9a5c): kdsA (Q9PDU0)
- Xylella fastidiosa (strain M12): kdsA (B0U657)
- Xylella fastidiosa (strain M23): kdsA (B2I936)
- Xylella fastidiosa (strain Temecula1 / ATCC 700964): kdsA (Q87DY7)
- Yersinia enterocolitica serotype O:8 / biotype 1B (strain NCTC 13174 / 8081): kdsA (A1JRS8)
- Yersinia pestis: kdsA (Q8ZEX4)
- Yersinia pestis (strain Pestoides F): kdsA (A4TJN3)
- Yersinia pestis bv. Antiqua (strain Angola): kdsA (A9QZ04)
- Yersinia pestis bv. Antiqua (strain Antiqua): kdsA (Q1C850)
- Yersinia pestis bv. Antiqua (strain Nepal516): kdsA (Q1CJJ7)
- Yersinia pseudotuberculosis serotype I (strain IP32953): kdsA (Q66AX1)
- Yersinia pseudotuberculosis serotype IB (strain PB1/+): kdsA (B2K2Z4)
- Yersinia pseudotuberculosis serotype O:1b (strain IP 31758): kdsA (A7FIF7)
- Yersinia pseudotuberculosis serotype O:3 (strain YPIII): kdsA (B1JM81)

This is EC 2.5.1.55, 3-deoxy-8-phosphooctulonate synthase.
Other names: 2-dehydro-3-deoxy-D-octonate-8-phosphate D-arabinose-5-phosphate-lyase (pyruvate-phosphorylating); 2-dehydro-3-deoxy-phosphooctonate aldolase; 2-keto-3-deoxy-8-phosphooctonic synthetase; 3-deoxy-D-manno-octulosonate-8-phosphate synthase; 3-deoxy-D-mannooctulosonate-8-phosphate synthetase; 3-deoxy-D-manno-octulosonic acid 8-phosphate synthetase; 3-deoxyoctulosonic 8-phosphate synthetase; KDO-8-phosphate synthetase; KDO-8-P synthase; KDOP synthase; phospho-2-keto-3-deoxyoctonate aldolase
Class: Transferases (EC 2.-.-.-) > Transferring alkyl or aryl groups, other than methyl groups (EC 2.5.-.-) > Transferring alkyl or aryl groups, other than methyl groups (EC 2.5.1.-)
Comments:
- Formerly EC 4.1.2.16.
